AMP biosynthesis via de novo pathway in Pasteurella multocida (strain Pm70)

Class: Purine metabolism

Sub-pathway: AMP from IMP
Step 1 of 2: Adenylosuccinate synthetase, gene purA (PM0938), UniProt P57889, EC 6.3.4.4
  IMP + L-aspartate + GTP = N(6)-(1,2-dicarboxyethyl)-AMP + GDP + phosphate + 2 H(+) [RHEA:15753]
  Cofactors: Mg(2+)
  Location: Cytoplasm
  Evidence for the pathway: by sequence model
